Pathway figure: Cocaine regulation of specific Canonical Pathways at the mRNA level (left) and protein level (right)
Paper: CONVERGENT TRANSCRIPTOMICS AND PROTEOMICS OF ENVIRONMENTAL ENRICHMENT AND COCAINE IDENTIFIES NOVEL THERAPEUTIC STRATEGIES FOR ADDICTION. YAFANG ZHANG, et al. Neuroscience. ;339:254-266. PMC5118094, Fig. 7
Possible Homo sapiens genes, matched automatically to the figure's text: CDC42, RHO, GSN, CFL1, ARPC1A, ARPC1B, ARPC4, ARPC2, ARPC5, GRB2, CRK, SRC, DOCK1, DUSP1, EIF4E, ELK1, NFATC1, MYC, SRF

Caption: Cocaine regulation of specific Canonical Pathways at the mRNA level (left) and protein level (right). (A and B) Comparison of cocaine regulated targets for the Actin pathway. Red denotes upregulation by cocaine and green denotes down-regulation. (C and D) Comparison of regulated targets for the ERK/MAPK signaling pathway by cocaine. (For interpretation of the references to colour in this figure legend, the reader is referred to the web version of this article.)
